Salicylates
Xenopus laevis, Comparative Toxicogenomics Database, MeSH D012459

Salicylates results in increased activity of protein:
- HSF1 (PMID 9551088)
